Regulator: SF3B6
Type: protein
Organism: Homo sapiens
Identifier: Q9Y3B4
Protein name: Splicing factor 3B subunit 6

Targets:
- SF3B6 is a component of SF3b (complex). PMID 32140746
- SF3B6 is a component of U2 snRNP complex (complex). PMID 30765414